SNRPD2P2 (Homo sapiens): relations recorded in Comparative Toxicogenomics Database

SNRPD2P2 is affected by (+)-catechin [PMID 24763279]; butanal [PMID 26079696].